RHEA:32095: dTDP-3-amino-3,6-dideoxy-alpha-D-galactopyranose 3-N-acetyltransferase

Enzyme classification: EC 2.3.1.197, dTDP-3-amino-3,6-dideoxy-alpha-D-galactopyranose 3-N-acetyltransferase
Equation: dTDP-3-amino-3,6-dideoxy-alpha-D-galactopyranose + acetyl-CoA = dTDP-3-acetamido-3,6-dideoxy-alpha-D-galactopyranose + CoA + H(+)
Left side:
- dTDP-3-amino-3,6-dideoxy-alpha-D-galactopyranose [dTDP-3-amino-3,6-dideoxy-α-D-galactopyranose(1−)]: CHEBI:63305; formula C16H26N3O14P2, charge -1; SMILES Cc1cn([C@H]2C[C@H](O)[C@@H](COP(=O)([O-])OP(=O)([O-])O[C@H]3O[C@H](C)[C@H](O)[C@H]([NH3+])[C@H]3O)O2)c(=O)[nH]c1=O
- acetyl-CoA [acetyl-CoA(4−)]: CHEBI:57288; formula C23H34N7O17P3S, charge -4; SMILES CC(=O)SCCNC(=O)CCNC(=O)[C@H](O)C(C)(C)COP(=O)([O-])OP(=O)([O-])OC[C@H]1O[C@@H](n2cnc3c(N)ncnc32)[C@H](O)[C@@H]1OP(=O)([O-])[O-]
Right side:
- dTDP-3-acetamido-3,6-dideoxy-alpha-D-galactopyranose [dTDP-3-acetamido-3,6-dideoxy-α-D-galactopyranose(2−)]: CHEBI:63676; formula C18H27N3O15P2, charge -2; SMILES CC(=O)N[C@H]1[C@@H](O)[C@@H](C)O[C@H](OP(=O)([O-])OP(=O)([O-])OC[C@H]2O[C@@H](n3cc(C)c(=O)[nH]c3=O)C[C@@H]2O)[C@@H]1O
- CoA [coenzyme A(4−)]: CHEBI:57287; formula C21H32N7O16P3S, charge -4; SMILES CC(C)(COP(=O)([O-])OP(=O)([O-])OC[C@H]1O[C@@H](n2cnc3c(N)ncnc32)[C@H](O)[C@@H]1OP(=O)([O-])[O-])[C@@H](O)C(=O)NCCC(=O)NCCS
- H(+) [hydron]: CHEBI:15378; formula H, charge 1; SMILES [H+]
Reaction SMILES (left to right): CC1=CN([C@H]2C[C@H](O)[C@@H](COP(=O)([O-])OP(=O)([O-])O[C@H]3O[C@H](C)[C@H](O)[C@H]([NH3+])[C@H]3O)O2)C(=O)NC1=O.CC(=O)SCCNC(=O)CCNC(=O)[C@H](O)C(C)(C)COP(=O)([O-])OP(=O)([O-])OC[C@H]1O[C@@H](N2C=NC3=C2N=CN=C3N)[C@H](O)[C@@H]1OP(=O)([O-])[O-]>>CC(=O)N[C@H]1[C@@H](O)[C@@H](C)O[C@H](OP(=O)([O-])OP(=O)([O-])OC[C@H]2O[C@@H](N3C=C(C)C(=O)NC3=O)C[C@@H]2O)[C@@H]1O.CC(C)(COP(=O)([O-])OP(=O)([O-])OC[C@H]1O[C@@H](N2C=NC3=C2N=CN=C3N)[C@H](O)[C@@H]1OP(=O)([O-])[O-])[C@@H](O)C(=O)NCCC(=O)NCCS.[H+]
Status: approved, chemically balanced.
Cross-references: MetaCyc RXN-12806; KEGG R09873

Enzymes curated in Swiss-Prot (1 proteins, 1 organisms):
- Aneurinibacillus thermoaerophilus: fdtC, dTDP-3-amino-3,6-dideoxy-alpha-D-galactopyranose 3-N-acetyltransferase (Q6T1W7; experimental; PMID:12740380)

Literature: PMID:12740380
